MNXR116392: RXN-10470.c

Reaction: 3,3',5-triiodo-L-thyronine residue + dehydroalanine residue + 2 H2O = H2O2 + 3,5-diiodo-L-tyrosine residue + 3-iodo-L-tyrosine residue
Mass and charge balanced.
Compounds:
- 3,3',5-triiodo-L-thyronine residue (MNXM163178; chebi:90874), C15H10I3NO3*2, charge 0, SMILES [*]N[C@@H](CC1=CC(I)=C(OC2=CC=C(O)C(I)=C2)C(I)=C1)C([*])=O
- dehydroalanine residue (MNXM727952; chebi:90873), C3H3NO*2, charge 0, SMILES [*]NC(=C)C([*])=O
- H2O (WATER; mnx:WATER), H2O, charge 0, SMILES [H]O[H]
- H2O2 (MNXM732620; chebi:16240), H2O2, charge 0, SMILES [H]OO[H]
- 3,5-diiodo-L-tyrosine residue (MNXM9155; chebi:90871), C9H7I2NO2*2, charge 0, SMILES [*]N[C@@H](CC1=CC(I)=C(O)C(I)=C1)C([*])=O
- 3-iodo-L-tyrosine residue (MNXM9156; chebi:90870), C9H8INO2*2, charge 0, SMILES [*]N[C@@H](CC1=CC=C(O)C(I)=C1)C([*])=O
EC numbers: 1.11.1.8 (iodide peroxidase)

The same reaction in each source database:
- MetaCyc RXN-10470: a [thyroglobulin]-3-iodotyrosine + a [thyroglobulin]-3,5-diiodotyrosine + hydrogen peroxide => a [thyroglobulin]-triiodothyronine + a [thyroglobulin]-aminoacrylate + 2 H2O
- ModelSEED rxn20944 (RXN-10470.c): H2O2 + Thyroglobulin-3-5-diiodotyrosines + Thyroglobulin-3-iodotyrosines = 2 H2O + H+ + Thyroglobulin-aminoacrylates + Thyroglobulin-triiodothyronines
- ModelSEED rxn20945 (RXN-10470.v): H2O2 + Thyroglobulin-3-5-diiodotyrosines + Thyroglobulin-3-iodotyrosines = 2 H2O + H+ + Thyroglobulin-aminoacrylates + Thyroglobulin-triiodothyronines
